A drug

Properties:
* Formula: (C2H3O2)2. 2H2O. Zn
* Exact mass: 217.9769
* Mol weight: 219.50

Efficacy:
* Antidote (copper)

Diseases:
* Wilson disease

Interactions:
* Drug interaction

The drug described above: Zinc acetate (USP)
KEGG drug D06408
Also called: Zinc acetate hydrate (JAN); Zinc acetate dihydrate; Galzin (TN)

Classification:
* Anatomical Therapeutic Chemical (ATC) classification > A ALIMENTARY TRACT AND METABOLISM > A16 OTHER ALIMENTARY TRACT AND METABOLISM PRODUCTS > A16A OTHER ALIMENTARY TRACT AND METABOLISM PRODUCTS > A16AX Various alimentary tract and metabolism products > A16AX05 Zinc acetate
* USP drug classification > Electrolytes/Minerals/Metals/Vitamins > Electrolyte/Mineral/Metal Modifiers > Zinc
* Therapeutic category of drugs in Japan > 3  Agents affecting metabolism > 39  Other agents affecting metabolism > 392  Antidotes > 3929  Others
* New drug approvals in Europe [br08329.html] > European public assessment reports (EPAR) authorised medicine
* New drug approvals in Japan [br08318.html] > Drugs with new active ingredients

Comment:
* Therapeutic category: 3929
* ATC code: A16AX05
* Product: D06408<JP/US>

Cross-references:
* CAS: 5970-45-6
* PubChem: 47208065
* LigandBox: D06408
* NIKKAJI: J138.762F
